DC cell
Atlas of Inflammation Resolution. Organism: Homo sapiens.

Reactions and influences:
1. PAMP:NOD Oligomer:RIPK2 [dccell] => PAMP:NOD Oligomer:RIPK2 [dccell] (catalysed by CARD9 [dccell]; PMID 16862125, 17187069)
2. PAMP:NOD Oligomer:RIPK2 [dccell] => MAPK1 {phosphorylated} [dccell] (catalysed by MAP3K7:TAB1:TAB2:TAB3 [dccell])
3. PAMP:NOD Oligomer:RIPK2 [dccell] => MAPK8 {phosphorylated} [dccell] (catalysed by MAP3K7:TAB1:TAB2:TAB3 [dccell])
4. PAMP:NOD Oligomer:RIPK2 [dccell] => MAPK14 {phosphorylated} [dccell] (catalysed by MAP3K7:TAB1:TAB2:TAB3 [dccell])
5. IE-DAP => IE-DAP [dccell] (transport; PMID 25526305)
6. PAMP:NOD Oligomer:RIPK2 [dccell] => PAMP:NOD Oligomer:RIPK2 [dccell] (catalysed by IKBKG [dccell]; PMID 18079694)
7. PAMP:NOD Oligomer:RIPK2 [dccell] activates IKBKG {phosphorylated} [dccell]
8. PAMP:NOD Oligomer:RIPK2 [dccell] activates NFKB1 [dccell]
9. MDP => MDP [dccell] (transport; PMID 25526305)
10. NOD2 [dccell] => ATGs (ATG16L1, ATG5, ATG12) [dccell] (PMID 27035071)
11. ATGs (ATG16L1, ATG5, ATG12) [dccell] => GABARAP [dccell] (PMID 27035071)
12. PAMP:NOD Oligomer [dccell] => PAMP:NOD Oligomer:RIPK2 [dccell] (catalysed by RIPK2 [dccell]; PMID 17348859, 10880512, 19473975)
13. s101 [dccell] => Smad-binding element (SBE) [dccell] (catalysed by CREBBP [dccell]; PMID 19352540)
14. Smad-binding element (SBE) [dccell] => TGFB1 [secreted] (transport; PMID 26141582)
15. TGFB1 [secreted] => s94 [dccell] (PMID 26141582)
16. s94 [dccell] => s99 [dccell] (PMID 28396662)
17. mapk signaling pathway [dccell] => FOS:JUN complex [dccell]
18. FOS:JUN complex [dccell] => dc response [dccell]
19. nf-kappab signaling [dccell] => dc response [dccell]
20. iE-DAP:NOD1 complex:MDP:NOD2 complex [cytosol] activates PAMP:NOD Oligomer [dccell]
21. s99:SMAD4 [cytosol] activates s101 [dccell] (PMID 28396662)

Genes: CARD9, IKBKG, MAP3K7, NFKB1, NOD2, NOD1, RIPK2, TAB1, TAB2, TAB3, GABARAP, MAPK1, MAPK8, MAPK14, FOS, JUN, TGFB1, TGFBR2, TGFBR1, SMAD2, SMAD3, SMAD4, CREBBP, ATG16L1, ATG5, ATG12

Outcomes and processes: mapk signaling pathway, nf-kappab signaling, dc response